Tnik (MGI:MGI:1916264)
GO-CAM causal activity model. Organism: Mus musculus.

Other statements:
- Tnik (located in perinuclear region of cytoplasm) [sequence orthology: PMID 19061864]
- Tnik (located in recycling endosome) [sequence orthology: PMID 19061864]